Regulon: YALI0_C22682g regulon (part 4 of 4)
Species: Yarrowia lipolytica CLIB122
Database: YEASTRACT+
Systematic name: YALI0_C22682g
Targets: 5299 genes: 0 with DNA binding evidence, 5299 with expression evidence, 0 with both
Sign: positive means that the factor raises the gene's expression

YALI0_E28853g, YALI0_E28875g, YALI0_E28897g, YALI0_E28930g, YALI0_E28941g, YALI0_E28963g, YALI0_E29007g, YALI0_E29051g, YALI0_E29073g, YALI0_E29095g, YALI0_E29117g, YALI0_E29139g, YALI0_E29161g, YALI0_E29227g, YALI0_E29249g, YALI0_E29271g, YALI0_E29293g, YALI0_E29307g, YALI0_E29315g, YALI0_E29359g, YALI0_E29381g, YALI0_E29403g, YALI0_E29425g, YALI0_E29447g, YALI0_E29469g,
YALI0_E29491g, YALI0_E29506g, YALI0_E29535g, YALI0_E29557g, YALI0_E29579g, YALI0_E29601g, YALI0_E29645g, YALI0_E29667g, YALI0_E29689g, YALI0_E29733g, YALI0_E29755g, YALI0_E29865g, YALI0_E29931g, YALI0_E29953g, YALI0_E29997g, YALI0_E30019g, YALI0_E30085g, YALI0_E30107g, YALI0_E30129g, YALI0_E30151g, YALI0_E30173g, YALI0_E30217g, YALI0_E30283g, YALI0_E30327g, YALI0_E30349g,
YALI0_E30371g, YALI0_E30481g, YALI0_E30525g, YALI0_E30547g, YALI0_E30569g, YALI0_E30602g, YALI0_E30613g, YALI0_E30635g, YALI0_E30679g, YALI0_E30723g, YALI0_E30745g, YALI0_E30789g, YALI0_E30811g, YALI0_E30833g, YALI0_E30855g, YALI0_E30921g, YALI0_E30943g, YALI0_E30987g, YALI0_E31009g, YALI0_E31031g, YALI0_E31064g, YALI0_E31086g, YALI0_E31108g, YALI0_E31130g, YALI0_E31174g,
YALI0_E31196g, YALI0_E31218g, YALI0_E31240g, YALI0_E31262g, YALI0_E31273g, YALI0_E31280g, YALI0_E31317g, YALI0_E31339g, YALI0_E31361g, YALI0_E31383g, YALI0_E31405g, YALI0_E31427g, YALI0_E31449g, YALI0_E31515g, YALI0_E31551g, YALI0_E31559g, YALI0_E31603g, YALI0_E31625g, YALI0_E31669g, YALI0_E31691g, YALI0_E31713g, YALI0_E31772g, YALI0_E31779g, YALI0_E31793g, YALI0_E31823g,
YALI0_E31845g, YALI0_E31867g, YALI0_E31889g, YALI0_E31933g, YALI0_E31955g, YALI0_E32043g, YALI0_E32065g, YALI0_E32087g, YALI0_E32109g, YALI0_E32131g, YALI0_E32164g, YALI0_E32197g, YALI0_E32208g, YALI0_E32219g, YALI0_E32263g, YALI0_E32285g, YALI0_E32329g, YALI0_E32351g, YALI0_E32373g, YALI0_E32395g, YALI0_E32417g, YALI0_E32461g, YALI0_E32505g, YALI0_E32527g, YALI0_E32542g,
YALI0_E32571g, YALI0_E32593g, YALI0_E32615g, YALI0_E32637g, YALI0_E32681g, YALI0_E32703g, YALI0_E32736g, YALI0_E32747g, YALI0_E32769g, YALI0_E32791g, YALI0_E32813g, YALI0_E32835g, YALI0_E32857g, YALI0_E32879g, YALI0_E32901g, YALI0_E32967g, YALI0_E32989g, YALI0_E33011g, YALI0_E33033g, YALI0_E33077g, YALI0_E33121g, YALI0_E33143g, YALI0_E33165g, YALI0_E33187g, YALI0_E33209g,
YALI0_E33231g, YALI0_E33253g, YALI0_E33275g, YALI0_E33297g, YALI0_E33319g, YALI0_E33341g, YALI0_E33377g, YALI0_E33407g, YALI0_E33429g, YALI0_E33451g, YALI0_E33473g, YALI0_E33495g, YALI0_E33517g, YALI0_E33539g, YALI0_E33583g, YALI0_E33605g, YALI0_E33627g, YALI0_E33649g, YALI0_E33671g, YALI0_E33693g, YALI0_E33737g, YALI0_E33759g, YALI0_E33774g, YALI0_E33803g, YALI0_E33825g,
YALI0_E33847g, YALI0_E33869g, YALI0_E33913g, YALI0_E33935g, YALI0_E33957g, YALI0_E33979g, YALI0_E34001g, YALI0_E34037g, YALI0_E34067g, YALI0_E34111g, YALI0_E34133g, YALI0_E34221g, YALI0_E34243g, YALI0_E34287g, YALI0_E34309g, YALI0_E34353g, YALI0_E34397g, YALI0_E34463g, YALI0_E34485g, YALI0_E34529g, YALI0_E34540g, YALI0_E34551g, YALI0_E34573g, YALI0_E34672g, YALI0_E34727g,
YALI0_E34771g, YALI0_E34793g, YALI0_E34815g, YALI0_E34826g, YALI0_E34837g, YALI0_E34903g, YALI0_E34947g, YALI0_E35024g, YALI0_E35046g, YALI0_F00132g, YALI0_F00176g, YALI0_F00198g, YALI0_F00220g, YALI0_F00242g, YALI0_F00286g, YALI0_F00308g, YALI0_F00352g, YALI0_F00374g, YALI0_F00396g, YALI0_F00462g, YALI0_F00484g, YALI0_F00506g, YALI0_F00528g, YALI0_F00550g, YALI0_F00572g,
YALI0_F00616g, YALI0_F00704g, YALI0_F00770g, YALI0_F00792g, YALI0_F00814g, YALI0_F00836g, YALI0_F00902g, YALI0_F00924g, YALI0_F00946g, YALI0_F00968g, YALI0_F00990g, YALI0_F01056g, YALI0_F01122g, YALI0_F01144g, YALI0_F01166g, YALI0_F01188g, YALI0_F01210g, YALI0_F01232g, YALI0_F01320g, YALI0_F01430g, YALI0_F01452g, YALI0_F01496g, YALI0_F01518g, YALI0_F01562g, YALI0_F01584g,
YALI0_F01606g, YALI0_F01628g, YALI0_F01650g, YALI0_F01672g, YALI0_F01694g, YALI0_F01716g, YALI0_F01738g, YALI0_F01793g, YALI0_F01815g, YALI0_F01903g, YALI0_F01925g, YALI0_F01947g, YALI0_F01969g, YALI0_F01991g, YALI0_F02035g, YALI0_F02046g, YALI0_F02057g, YALI0_F02101g, YALI0_F02123g, YALI0_F02167g, YALI0_F02189g, YALI0_F02233g, YALI0_F02299g, YALI0_F02321g, YALI0_F02343g,
YALI0_F02387g, YALI0_F02431g, YALI0_F02453g, YALI0_F02497g, YALI0_F02563g, YALI0_F02607g, YALI0_F02629g, YALI0_F02673g, YALI0_F02695g, YALI0_F02717g, YALI0_F02761g, YALI0_F02783g, YALI0_F02849g, YALI0_F02871g, YALI0_F02915g, YALI0_F02959g, YALI0_F02981g, YALI0_F03003g, YALI0_F03025g, YALI0_F03047g, YALI0_F03113g, YALI0_F03135g, YALI0_F03179g, YALI0_F03201g, YALI0_F03256g,
YALI0_F03300g, YALI0_F03322g, YALI0_F03344g, YALI0_F03366g, YALI0_F03388g, YALI0_F03410g, YALI0_F03432g, YALI0_F03454g, YALI0_F03476g, YALI0_F03520g, YALI0_F03567g, YALI0_F03575g, YALI0_F03597g, YALI0_F03630g, YALI0_F03641g, YALI0_F03663g, YALI0_F03685g, YALI0_F03751g, YALI0_F03795g, YALI0_F03861g, YALI0_F03883g, YALI0_F03905g, YALI0_F03927g, YALI0_F03949g, YALI0_F03971g,
YALI0_F03993g, YALI0_F04015g, YALI0_F04059g, YALI0_F04081g, YALI0_F04095g, YALI0_F04103g, YALI0_F04125g, YALI0_F04147g, YALI0_F04169g, YALI0_F04191g, YALI0_F04213g, YALI0_F04268g, YALI0_F04290g, YALI0_F04312g, YALI0_F04334g, YALI0_F04356g, YALI0_F04378g, YALI0_F04422g, YALI0_F04466g, YALI0_F04532g, YALI0_F04554g, YALI0_F04598g, YALI0_F04620g, YALI0_F04642g, YALI0_F04664g,
YALI0_F04686g, YALI0_F04708g, YALI0_F04730g, YALI0_F04774g, YALI0_F04796g, YALI0_F04818g, YALI0_F04884g, YALI0_F04972g, YALI0_F05016g, YALI0_F05038g, YALI0_F05060g, YALI0_F05082g, YALI0_F05126g, YALI0_F05148g, YALI0_F05170g, YALI0_F05192g, YALI0_F05258g, YALI0_F05280g, YALI0_F05302g, YALI0_F05324g, YALI0_F05346g, YALI0_F05390g, YALI0_F05456g, YALI0_F05500g, YALI0_F05522g,
YALI0_F05588g, YALI0_F05610g, YALI0_F05632g, YALI0_F05676g, YALI0_F05698g, YALI0_F05720g, YALI0_F05742g, YALI0_F05764g, YALI0_F05786g, YALI0_F05808g, YALI0_F05830g, YALI0_F05874g, YALI0_F05896g, YALI0_F05918g, YALI0_F05940g, YALI0_F06006g, YALI0_F06028g, YALI0_F06050g, YALI0_F06072g, YALI0_F06094g, YALI0_F06138g, YALI0_F06160g, YALI0_F06182g, YALI0_F06204g, YALI0_F06248g,
YALI0_F06259g, YALI0_F06270g, YALI0_F06292g, YALI0_F06314g, YALI0_F06358g, YALI0_F06372g, YALI0_F06380g, YALI0_F06402g, YALI0_F06424g, YALI0_F06446g, YALI0_F06468g, YALI0_F06490g, YALI0_F06512g, YALI0_F06578g, YALI0_F06622g, YALI0_F06644g, YALI0_F06688g, YALI0_F06710g, YALI0_F06732g, YALI0_F06791g, YALI0_F06820g, YALI0_F06826g, YALI0_F06864g, YALI0_F06886g, YALI0_F06908g,
YALI0_F07062g, YALI0_F07084g, YALI0_F07106g, YALI0_F07128g, YALI0_F07194g, YALI0_F07216g, YALI0_F07238g, YALI0_F07315g, YALI0_F07337g, YALI0_F07359g, YALI0_F07381g, YALI0_F07447g, YALI0_F07469g, YALI0_F07513g, YALI0_F07557g, YALI0_F07579g, YALI0_F07623g, YALI0_F07645g, YALI0_F07667g, YALI0_F07689g, YALI0_F07711g, YALI0_F07755g, YALI0_F07777g, YALI0_F07909g, YALI0_F07953g,
YALI0_F07975g, YALI0_F08019g, YALI0_F08063g, YALI0_F08107g, YALI0_F08151g, YALI0_F08165g, YALI0_F08195g, YALI0_F08283g, YALI0_F08305g, YALI0_F08349g, YALI0_F08371g, YALI0_F08393g, YALI0_F08415g, YALI0_F08437g, YALI0_F08459g, YALI0_F08503g, YALI0_F08525g, YALI0_F08569g, YALI0_F08591g, YALI0_F08613g, YALI0_F08635g, YALI0_F08657g, YALI0_F08679g, YALI0_F08701g, YALI0_F08745g,
YALI0_F08789g, YALI0_F08811g, YALI0_F08833g, YALI0_F08855g, YALI0_F08877g, YALI0_F08899g, YALI0_F08921g, YALI0_F08943g, YALI0_F08987g, YALI0_F09009g, YALI0_F09053g, YALI0_F09075g, YALI0_F09097g, YALI0_F09141g, YALI0_F09163g, YALI0_F09185g, YALI0_F09229g, YALI0_F09273g, YALI0_F09295g, YALI0_F09339g, YALI0_F09361g, YALI0_F09383g, YALI0_F09449g, YALI0_F09471g, YALI0_F09515g,
YALI0_F09537g, YALI0_F09581g, YALI0_F09603g, YALI0_F09625g, YALI0_F09647g, YALI0_F09669g, YALI0_F09691g, YALI0_F09746g, YALI0_F09768g, YALI0_F09790g, YALI0_F09834g, YALI0_F09856g, YALI0_F09878g, YALI0_F09966g, YALI0_F09988g, YALI0_F10054g, YALI0_F10076g, YALI0_F10098g, YALI0_F10131g, YALI0_F10153g, YALI0_F10175g, YALI0_F10197g, YALI0_F10219g, YALI0_F10241g, YALI0_F10285g,
YALI0_F10373g, YALI0_F10439g, YALI0_F10461g, YALI0_F10527g, YALI0_F10541g, YALI0_F10549g, YALI0_F10703g, YALI0_F10725g, YALI0_F10747g, YALI0_F10769g, YALI0_F10857g, YALI0_F10923g, YALI0_F11011g, YALI0_F11033g, YALI0_F11077g, YALI0_F11099g, YALI0_F11121g, YALI0_F11165g, YALI0_F11187g, YALI0_F11231g, YALI0_F11253g, YALI0_F11275g, YALI0_F11297g, YALI0_F11319g, YALI0_F11341g,
YALI0_F11385g, YALI0_F11407g, YALI0_F11487g, YALI0_F11517g, YALI0_F11605g, YALI0_F11616g, YALI0_F11627g, YALI0_F11649g, YALI0_F11671g, YALI0_F11693g, YALI0_F11759g, YALI0_F11803g, YALI0_F11825g, YALI0_F11847g, YALI0_F11869g, YALI0_F11957g, YALI0_F11979g, YALI0_F12001g, YALI0_F12023g, YALI0_F12045g, YALI0_F12067g, YALI0_F12111g, YALI0_F12133g, YALI0_F12155g, YALI0_F12177g,
YALI0_F12221g, YALI0_F12243g, YALI0_F12287g, YALI0_F12331g, YALI0_F12353g, YALI0_F12375g, YALI0_F12397g, YALI0_F12463g, YALI0_F12507g, YALI0_F12529g, YALI0_F12551g, YALI0_F12573g, YALI0_F12595g, YALI0_F12617g, YALI0_F12639g, YALI0_F12661g, YALI0_F12749g, YALI0_F12793g, YALI0_F12837g, YALI0_F12947g, YALI0_F12991g, YALI0_F13013g, YALI0_F13035g, YALI0_F13068g, YALI0_F13079g,
YALI0_F13101g, YALI0_F13123g, YALI0_F13167g, YALI0_F13189g, YALI0_F13211g, YALI0_F13321g, YALI0_F13343g, YALI0_F13354g, YALI0_F13365g, YALI0_F13387g, YALI0_F13453g, YALI0_F13475g, YALI0_F13541g, YALI0_F13585g, YALI0_F13629g, YALI0_F13651g, YALI0_F13673g, YALI0_F13695g, YALI0_F13717g, YALI0_F13739g, YALI0_F13761g, YALI0_F13783g, YALI0_F13805g, YALI0_F13849g, YALI0_F13981g,
YALI0_F14047g, YALI0_F14069g, YALI0_F14113g, YALI0_F14135g, YALI0_F14157g, YALI0_F14201g, YALI0_F14223g, YALI0_F14245g, YALI0_F14267g, YALI0_F14289g, YALI0_F14311g, YALI0_F14333g, YALI0_F14355g, YALI0_F14377g, YALI0_F14421g, YALI0_F14465g, YALI0_F14509g, YALI0_F14531g, YALI0_F14553g, YALI0_F14597g, YALI0_F14619g, YALI0_F14641g, YALI0_F14663g, YALI0_F14685g, YALI0_F14707g,
YALI0_F14729g, YALI0_F14751g, YALI0_F14773g, YALI0_F14839g, YALI0_F14861g, YALI0_F14905g, YALI0_F14927g, YALI0_F14949g, YALI0_F15037g, YALI0_F15059g, YALI0_F15081g, YALI0_F15125g, YALI0_F15147g, YALI0_F15169g, YALI0_F15191g, YALI0_F15213g, YALI0_F15235g, YALI0_F15257g, YALI0_F15323g, YALI0_F15345g, YALI0_F15367g, YALI0_F15389g, YALI0_F15477g, YALI0_F15587g, YALI0_F15609g,
YALI0_F15675g, YALI0_F15697g, YALI0_F15719g, YALI0_F15785g, YALI0_F15829g, YALI0_F15873g, YALI0_F15895g, YALI0_F15917g, YALI0_F15939g, YALI0_F16049g, YALI0_F16071g, YALI0_F16093g, YALI0_F16115g, YALI0_F16137g, YALI0_F16159g, YALI0_F16291g, YALI0_F16357g, YALI0_F16379g, YALI0_F16401g, YALI0_F16423g, YALI0_F16467g, YALI0_F16599g, YALI0_F16621g, YALI0_F16643g, YALI0_F16665g,
YALI0_F16731g, YALI0_F16753g, YALI0_F16819g, YALI0_F16852g, YALI0_F16874g, YALI0_F16896g, YALI0_F16918g, YALI0_F16984g, YALI0_F17006g, YALI0_F17050g, YALI0_F17072g, YALI0_F17116g, YALI0_F17138g, YALI0_F17160g, YALI0_F17182g, YALI0_F17204g, YALI0_F17226g, YALI0_F17248g, YALI0_F17292g, YALI0_F17314g, YALI0_F17336g, YALI0_F17358g, YALI0_F17380g, YALI0_F17402g, YALI0_F17424g,
YALI0_F17468g, YALI0_F17490g, YALI0_F17512g, YALI0_F17534g, YALI0_F17578g, YALI0_F17600g, YALI0_F17622g, YALI0_F17644g, YALI0_F17688g, YALI0_F17710g, YALI0_F17732g, YALI0_F17754g, YALI0_F17776g, YALI0_F17798g, YALI0_F17820g, YALI0_F17842g, YALI0_F17886g, YALI0_F17908g, YALI0_F17974g, YALI0_F17996g, YALI0_F18018g, YALI0_F18040g, YALI0_F18084g, YALI0_F18106g, YALI0_F18128g,
YALI0_F18150g, YALI0_F18172g, YALI0_F18194g, YALI0_F18216g, YALI0_F18238g, YALI0_F18282g, YALI0_F18326g, YALI0_F18348g, YALI0_F18370g, YALI0_F18392g, YALI0_F18403g, YALI0_F18414g, YALI0_F18436g, YALI0_F18458g, YALI0_F18480g, YALI0_F18502g, YALI0_F18546g, YALI0_F18590g, YALI0_F18612g, YALI0_F18634g, YALI0_F18700g, YALI0_F18722g, YALI0_F18744g, YALI0_F18788g, YALI0_F18854g,
YALI0_F18920g, YALI0_F18964g, YALI0_F19030g, YALI0_F19052g, YALI0_F19074g, YALI0_F19096g, YALI0_F19118g, YALI0_F19140g, YALI0_F19162g, YALI0_F19184g, YALI0_F19228g, YALI0_F19272g, YALI0_F19316g, YALI0_F19360g, YALI0_F19404g, YALI0_F19448g, YALI0_F19514g, YALI0_F19580g, YALI0_F19602g, YALI0_F19624g, YALI0_F19668g, YALI0_F19690g, YALI0_F19712g, YALI0_F19756g, YALI0_F19778g,
YALI0_F19800g, YALI0_F19822g, YALI0_F19866g, YALI0_F19888g, YALI0_F19910g, YALI0_F20042g, YALI0_F20130g, YALI0_F20174g, YALI0_F20196g, YALI0_F20240g, YALI0_F20262g, YALI0_F20284g, YALI0_F20350g, YALI0_F20372g, YALI0_F20394g, YALI0_F20416g, YALI0_F20438g, YALI0_F20460g, YALI0_F20482g, YALI0_F20504g, YALI0_F20526g, YALI0_F20548g, YALI0_F20570g, YALI0_F20592g, YALI0_F20636g,
YALI0_F20658g, YALI0_F20680g, YALI0_F20724g, YALI0_F20746g, YALI0_F20768g, YALI0_F20790g, YALI0_F20812g, YALI0_F20834g, YALI0_F20900g, YALI0_F20944g, YALI0_F20966g, YALI0_F20988g, YALI0_F21032g, YALI0_F21087g, YALI0_F21131g, YALI0_F21153g, YALI0_F21197g, YALI0_F21219g, YALI0_F21241g, YALI0_F21285g, YALI0_F21307g, YALI0_F21329g, YALI0_F21362g, YALI0_F21373g, YALI0_F21428g,
YALI0_F21450g, YALI0_F21483g, YALI0_F21527g, YALI0_F21549g, YALI0_F21615g, YALI0_F21681g, YALI0_F21725g, YALI0_F21769g, YALI0_F21791g, YALI0_F21879g, YALI0_F21923g, YALI0_F21967g, YALI0_F21989g, YALI0_F22033g, YALI0_F22055g, YALI0_F22077g, YALI0_F22099g, YALI0_F22121g, YALI0_F22136g, YALI0_F22165g, YALI0_F22187g, YALI0_F22231g, YALI0_F22297g, YALI0_F22319g, YALI0_F22341g,
YALI0_F22363g, YALI0_F22367g, YALI0_F22429g, YALI0_F22451g, YALI0_F22473g, YALI0_F22517g, YALI0_F22539g, YALI0_F22561g, YALI0_F22583g, YALI0_F22605g, YALI0_F22627g, YALI0_F22671g, YALI0_F22693g, YALI0_F22715g, YALI0_F22737g, YALI0_F22759g, YALI0_F22803g, YALI0_F22935g, YALI0_F22957g, YALI0_F23023g, YALI0_F23045g, YALI0_F23089g, YALI0_F23111g, YALI0_F23221g, YALI0_F23265g,
YALI0_F23287g, YALI0_F23309g, YALI0_F23353g, YALI0_F23397g, YALI0_F23463g, YALI0_F23485g, YALI0_F23507g, YALI0_F23529g, YALI0_F23551g, YALI0_F23573g, YALI0_F23595g, YALI0_F23661g, YALI0_F23683g, YALI0_F23705g, YALI0_F23727g, YALI0_F23749g, YALI0_F23793g, YALI0_F23815g, YALI0_F23947g, YALI0_F23969g, YALI0_F23991g, YALI0_F24013g, YALI0_F24035g, YALI0_F24072g, YALI0_F24123g,
YALI0_F24167g, YALI0_F24189g, YALI0_F24255g, YALI0_F24277g, YALI0_F24299g, YALI0_F24321g, YALI0_F24343g, YALI0_F24365g, YALI0_F24409g, YALI0_F24431g, YALI0_F24519g, YALI0_F24541g, YALI0_F24585g, YALI0_F24651g, YALI0_F24717g, YALI0_F24871g, YALI0_F24893g, YALI0_F24915g, YALI0_F24937g, YALI0_F24959g, YALI0_F24981g, YALI0_F25003g, YALI0_F25025g, YALI0_F25047g, YALI0_F25069g,
YALI0_F25091g, YALI0_F25135g, YALI0_F25179g, YALI0_F25201g, YALI0_F25223g, YALI0_F25245g, YALI0_F25267g, YALI0_F25289g, YALI0_F25333g, YALI0_F25421g, YALI0_F25443g, YALI0_F25465g, YALI0_F25531g, YALI0_F25575g, YALI0_F25597g, YALI0_F25619g, YALI0_F25641g, YALI0_F25707g, YALI0_F25729g, YALI0_F25751g, YALI0_F25795g, YALI0_F25993g, YALI0_F26059g, YALI0_F26081g, YALI0_F26103g,
YALI0_F26136g, YALI0_F26147g, YALI0_F26169g, YALI0_F26191g, YALI0_F26279g, YALI0_F26323g, YALI0_F26345g, YALI0_F26367g, YALI0_F26389g, YALI0_F26411g, YALI0_F26433g, YALI0_F26455g, YALI0_F26499g, YALI0_F26543g, YALI0_F26565g, YALI0_F26587g, YALI0_F26609g, YALI0_F26631g, YALI0_F26653g, YALI0_F26675g, YALI0_F26697g, YALI0_F26807g, YALI0_F26873g, YALI0_F26895g, YALI0_F26983g,
YALI0_F27005g, YALI0_F27027g, YALI0_F27071g, YALI0_F27159g, YALI0_F27181g, YALI0_F27203g, YALI0_F27247g, YALI0_F27313g, YALI0_F27335g, YALI0_F27357g, YALI0_F27379g, YALI0_F27401g, YALI0_F27423g, YALI0_F27445g, YALI0_F27467g, YALI0_F27555g, YALI0_F27577g, YALI0_F27621g, YALI0_F27643g, YALI0_F27665g, YALI0_F27709g, YALI0_F27797g, YALI0_F27841g, YALI0_F27885g, YALI0_F27929g,
YALI0_F27951g, YALI0_F27973g, YALI0_F27995g, YALI0_F28017g, YALI0_F28039g, YALI0_F28061g, YALI0_F28083g, YALI0_F28105g, YALI0_F28149g, YALI0_F28171g, YALI0_F28215g, YALI0_F28281g, YALI0_F28303g, YALI0_F28347g, YALI0_F28369g, YALI0_F28391g, YALI0_F28435g, YALI0_F28457g, YALI0_F28501g, YALI0_F28523g, YALI0_F28567g, YALI0_F28611g, YALI0_F28655g, YALI0_F28677g, YALI0_F28831g,
YALI0_F29073g, YALI0_F29095g, YALI0_F29139g, YALI0_F29161g, YALI0_F29183g, YALI0_F29205g, YALI0_F29249g, YALI0_F29337g, YALI0_F29359g, YALI0_F29491g, YALI0_F29513g, YALI0_F29623g, YALI0_F29645g, YALI0_F29667g, YALI0_F29678g, YALI0_F29821g, YALI0_F29843g, YALI0_F29865g, YALI0_F29887g, YALI0_F29909g, YALI0_F29931g, YALI0_F29975g, YALI0_F29997g, YALI0_F30004g, YALI0_F30011g,
YALI0_F30019g, YALI0_F30085g, YALI0_F30107g, YALI0_F30129g, YALI0_F30173g, YALI0_F30195g, YALI0_F30239g, YALI0_F30261g, YALI0_F30283g, YALI0_F30327g, YALI0_F30349g, YALI0_F30371g, YALI0_F30393g, YALI0_F30426g, YALI0_F30437g, YALI0_F30459g, YALI0_F30481g, YALI0_F30525g, YALI0_F30569g, YALI0_F30591g, YALI0_F30613g, YALI0_F30701g, YALI0_F30745g, YALI0_F30789g, YALI0_F30811g,
YALI0_F30833g, YALI0_F30877g, YALI0_F30899g, YALI0_F30943g, YALI0_F30965g, YALI0_F30987g, YALI0_F31020g, YALI0_F31031g, YALI0_F31053g, YALI0_F31075g, YALI0_F31097g, YALI0_F31119g, YALI0_F31163g, YALI0_F31185g, YALI0_F31207g, YALI0_F31229g, YALI0_F31251g, YALI0_F31273g, YALI0_F31295g, YALI0_F31317g, YALI0_F31339g, YALI0_F31383g, YALI0_F31405g, YALI0_F31449g, YALI0_F31471g,
YALI0_F31493g, YALI0_F31537g, YALI0_F31548g, YALI0_F31559g, YALI0_F31603g, YALI0_F31625g, YALI0_F31647g, YALI0_F31669g, YALI0_F31735g, YALI0_F31845g, YALI0_F31867g, YALI0_F31933g, YALI0_F31977g, YALI0_F31999g, YALI0_F32065g, YALI0_F32131g, YALI0_F32153g, YALI0_F32175g

RNA-seq - wt vs TF mutant (indirect evidence; PMID 28217743). Strain FKP391. Condition: Cells in exponential growth, growing on the complex nitrogen source (peptone + yeast extract). Genes negatively regulated (114):
YALI0_A00528g, YALI0_A00957g, YALI0_A01265g, YALI0_A02024g, YALI0_A03091g, YALI0_A03179g, YALI0_A04279g, YALI0_A04521g, YALI0_A06105g, YALI0_A06215g, YALI0_A06721g, YALI0_A07142g, YALI0_A07777g, YALI0_A08217g, YALI0_A08360g, YALI0_A08624g, YALI0_A08800g, YALI0_A10439g, YALI0_A11649g, YALI0_A12573g, YALI0_A12815g, YALI0_A13937g, YALI0_A14564g, YALI0_A14905g, YALI0_A15378g,
YALI0_A15642g, YALI0_A15796g, YALI0_A16016g, YALI0_A16148g, YALI0_A16313g, YALI0_A17897g, YALI0_A18546g, YALI0_A19118g, YALI0_A19316g, YALI0_B00440g, YALI0_B02310g, YALI0_B05544g, YALI0_B06285g, YALI0_B07029g, YALI0_B11264g, YALI0_C00583g, YALI0_C01947g, YALI0_C03586g, YALI0_C05731g, YALI0_C06512g, YALI0_C06644g, YALI0_C07590g, YALI0_C08349g, YALI0_C08569g, YALI0_C08613g,
YALI0_C10670g, YALI0_C12408g, YALI0_C14344g, YALI0_C15158g, YALI0_C15532g, YALI0_C15609g, YALI0_C15807g, YALI0_C16126g, YALI0_C16907g, YALI0_C17105g, YALI0_C17633g, YALI0_C19019g, YALI0_C20273g, YALI0_C20691g, YALI0_C21252g, YALI0_C21978g, YALI0_D00341g, YALI0_D00495g, YALI0_D09020g, YALI0_D09064g, YALI0_D09471g, YALI0_D10527g, YALI0_D11638g, YALI0_D13992g, YALI0_D14872g,
YALI0_D17314g, YALI0_D17644g, YALI0_D18876g, YALI0_D19294g, YALI0_D20900g, YALI0_D26257g, YALI0_D27214g, YALI0_E08492g, YALI0_E08969g, YALI0_E09515g, YALI0_E09735g, YALI0_E10197g, YALI0_E11649g, YALI0_E12529g, YALI0_E16390g, YALI0_E17435g, YALI0_E18161g, YALI0_E19613g, YALI0_E20779g, YALI0_E27247g, YALI0_E28259g, YALI0_E28831g, YALI0_E29711g, YALI0_E34419g, YALI0_E34441g,
YALI0_E34925g, YALI0_F00440g, YALI0_F00726g, YALI0_F01408g, YALI0_F03729g, YALI0_F07535g, YALI0_F09944g, YALI0_F11715g, YALI0_F14971g, YALI0_F16027g, YALI0_F18832g, YALI0_F19492g, YALI0_F21494g, YALI0_F29711g

RNA-seq - wt vs TF deletion mutant (indirect evidence; PMID 28217743). Strain FKP598. Condition: YNB-PepYe (YNB + 20 g/L Glucose + 5 g/L Peptone + 5 g/L Yeast Extract). Genes negatively regulated (47):
YALI0_A00528g, YALI0_A04521g, YALI0_A06105g, YALI0_A06215g, YALI0_A08217g, YALI0_A10439g, YALI0_A12573g, YALI0_A15642g, YALI0_A16313g, YALI0_A18546g, YALI0_A19118g, YALI0_B00440g, YALI0_B02310g, YALI0_B06285g, YALI0_B07029g, YALI0_B11264g, YALI0_C03586g, YALI0_C15532g, YALI0_C15807g, YALI0_C16126g, YALI0_C19019g, YALI0_C21252g, YALI0_D00341g, YALI0_D09064g, YALI0_D10527g,
YALI0_D14872g, YALI0_D17644g, YALI0_D19294g, YALI0_D26257g, YALI0_D27214g, YALI0_E09515g, YALI0_E09735g, YALI0_E10197g, YALI0_E12529g, YALI0_E19613g, YALI0_E27247g, YALI0_E28259g, YALI0_E34419g, YALI0_E34441g, YALI0_F00440g, YALI0_F01408g, YALI0_F07535g, YALI0_F09944g, YALI0_F11715g, YALI0_F14971g, YALI0_F18832g, YALI0_F21494g

RNA-seq - wt vs TF mutant (indirect evidence; PMID 28217743). Strain FKP391. Condition: Cells in exponential growth, growing on the simple nitrogen source (ammonium sulfate). Genes positively regulated (106):
YALI0_A00572g, YALI0_A03091g, YALI0_A05291g, YALI0_A07777g, YALI0_A11011g, YALI0_A11649g, YALI0_A11737g, YALI0_A12221g, YALI0_A12573g, YALI0_A13937g, YALI0_A14322g, YALI0_A14883g, YALI0_A16207g, YALI0_A16423g, YALI0_A16445g, YALI0_A16841g, YALI0_A17446g, YALI0_A18920g, YALI0_B00396g, YALI0_B01100g, YALI0_B01771g, YALI0_B02112g, YALI0_B07029g, YALI0_B07777g, YALI0_B13046g,
YALI0_B13112g, YALI0_B18370g, YALI0_B18942g, YALI0_B20042g, YALI0_B22880g, YALI0_C01411g, YALI0_C02783g, YALI0_C02827g, YALI0_C05731g, YALI0_C08327g, YALI0_C08349g, YALI0_C08473g, YALI0_C09031g, YALI0_C10274g, YALI0_C10538g, YALI0_C13332g, YALI0_C13970g, YALI0_C14938g, YALI0_C15158g, YALI0_C15609g, YALI0_C18293g, YALI0_C20383g, YALI0_C20713g, YALI0_C22682g, YALI0_C22924g,
YALI0_C23254g, YALI0_C24211g, YALI0_D01958g, YALI0_D04576g, YALI0_D09020g, YALI0_D09064g, YALI0_D13255g, YALI0_D13992g, YALI0_D16489g, YALI0_D17248g, YALI0_D18040g, YALI0_D18381g, YALI0_D18480g, YALI0_D19184g, YALI0_D20350g, YALI0_D20922g, YALI0_D22550g, YALI0_D24849g, YALI0_D26257g, YALI0_D26466g, YALI0_E00286g, YALI0_E01364g, YALI0_E08492g, YALI0_E09559g, YALI0_E09581g,
YALI0_E09625g, YALI0_E09669g, YALI0_E09713g, YALI0_E09735g, YALI0_E10835g, YALI0_E12727g, YALI0_E14256g, YALI0_E15840g, YALI0_E17083g, YALI0_E17435g, YALI0_E18161g, YALI0_E21560g, YALI0_E24255g, YALI0_E27313g, YALI0_E29711g, YALI0_E31757g, YALI0_E33561g, YALI0_F01386g, YALI0_F01408g, YALI0_F05852g, YALI0_F06556g, YALI0_F07535g, YALI0_F10637g, YALI0_F11429g, YALI0_F11737g,
YALI0_F15653g, YALI0_F16027g, YALI0_F16225g, YALI0_F20152g, YALI0_F21384g, YALI0_F23067g

RNA-seq - wt vs TF deletion mutant (indirect evidence; PMID 28217743). Strain FKP598. Condition: YNB + 20 g/L Glucose. Genes positively regulated (48):
YALI0_A00572g, YALI0_A03091g, YALI0_A12573g, YALI0_A13937g, YALI0_A14883g, YALI0_A16207g, YALI0_A16423g, YALI0_A16445g, YALI0_A16841g, YALI0_B02112g, YALI0_B18942g, YALI0_B20042g, YALI0_C05731g, YALI0_C08327g, YALI0_C08349g, YALI0_C09031g, YALI0_C10538g, YALI0_C13332g, YALI0_C13970g, YALI0_C18293g, YALI0_C22682g, YALI0_D01958g, YALI0_D04576g, YALI0_D09020g, YALI0_D13255g,
YALI0_D17248g, YALI0_D22550g, YALI0_D26257g, YALI0_E01364g, YALI0_E09559g, YALI0_E09581g, YALI0_E09669g, YALI0_E09713g, YALI0_E09735g, YALI0_E12727g, YALI0_E17083g, YALI0_E21560g, YALI0_E27313g, YALI0_E31757g, YALI0_F01386g, YALI0_F06556g, YALI0_F10637g, YALI0_F11737g, YALI0_F15653g, YALI0_F16027g, YALI0_F16225g, YALI0_F21384g, YALI0_F23067g

RNA-seq - wt vs TF mutant (indirect evidence; PMID 28217743). Strain FKP391. Condition: Cells in exponential growth, growing on the simple nitrogen source (ammonium sulfate). Genes negatively regulated (110):
YALI0_A01602g, YALI0_A01870g, YALI0_A02475g, YALI0_A03179g, YALI0_A04521g, YALI0_A04719g, YALI0_A05005g, YALI0_A05665g, YALI0_A06017g, YALI0_A06105g, YALI0_A06457g, YALI0_A07142g, YALI0_A07645g, YALI0_A08217g, YALI0_A08404g, YALI0_A08624g, YALI0_A08800g, YALI0_A09515g, YALI0_A09614g, YALI0_A10439g, YALI0_A10593g, YALI0_A11473g, YALI0_A12815g, YALI0_A13607g, YALI0_A15169g,
YALI0_A15378g, YALI0_A15642g, YALI0_A15752g, YALI0_A16313g, YALI0_A17556g, YALI0_A18447g, YALI0_A19118g, YALI0_A19316g, YALI0_A19866g, YALI0_B00682g, YALI0_B11264g, YALI0_B11858g, YALI0_B14421g, YALI0_B15532g, YALI0_B15994g, YALI0_B16192g, YALI0_B18084g, YALI0_B22264g, YALI0_C00583g, YALI0_C00825g, YALI0_C01782g, YALI0_C01947g, YALI0_C03586g, YALI0_C04323g, YALI0_C04730g,
YALI0_C06512g, YALI0_C07590g, YALI0_C07931g, YALI0_C08613g, YALI0_C15466g, YALI0_C15532g, YALI0_C15807g, YALI0_C16126g, YALI0_C16544g, YALI0_C17633g, YALI0_C17875g, YALI0_C19019g, YALI0_C21274g, YALI0_C21736g, YALI0_D00341g, YALI0_D02167g, YALI0_D05203g, YALI0_D11638g, YALI0_D13288g, YALI0_D15180g, YALI0_D17644g, YALI0_D19294g, YALI0_D22000g, YALI0_D25366g, YALI0_D27214g,
YALI0_E04664g, YALI0_E05159g, YALI0_E06127g, YALI0_E06787g, YALI0_E08998g, YALI0_E09218g, YALI0_E09515g, YALI0_E10527g, YALI0_E12529g, YALI0_E12837g, YALI0_E14971g, YALI0_E18810g, YALI0_E20779g, YALI0_E22132g, YALI0_E27247g, YALI0_E27434g, YALI0_E28006g, YALI0_E28259g, YALI0_E33385g, YALI0_E34441g, YALI0_E34925g, YALI0_E35200g, YALI0_F00110g, YALI0_F00440g, YALI0_F01078g,
YALI0_F13431g, YALI0_F14993g, YALI0_F15103g, YALI0_F15411g, YALI0_F16577g, YALI0_F19646g, YALI0_F20086g, YALI0_F20922g, YALI0_F21494g, YALI0_F24057g

RNA-seq - wt vs TF deletion mutant (indirect evidence; PMID 28217743). Strain FKP598. Condition: YNB + 20 g/L Glucose. Genes negatively regulated (61):
YALI0_A04521g, YALI0_A04719g, YALI0_A05005g, YALI0_A05665g, YALI0_A06017g, YALI0_A06105g, YALI0_A06457g, YALI0_A07142g, YALI0_A07645g, YALI0_A08217g, YALI0_A08404g, YALI0_A08624g, YALI0_A08800g, YALI0_A09515g, YALI0_A10439g, YALI0_A10593g, YALI0_A12815g, YALI0_A13607g, YALI0_A15169g, YALI0_A15378g, YALI0_A15752g, YALI0_A17556g, YALI0_A18447g, YALI0_A19118g, YALI0_A19316g,
YALI0_B00682g, YALI0_B11264g, YALI0_B11858g, YALI0_B15994g, YALI0_C00583g, YALI0_C01782g, YALI0_C03586g, YALI0_C07590g, YALI0_C07931g, YALI0_C08613g, YALI0_C15466g, YALI0_C15532g, YALI0_C15807g, YALI0_C16126g, YALI0_C19019g, YALI0_C21736g, YALI0_D15180g, YALI0_D17644g, YALI0_D18018g, YALI0_D19294g, YALI0_E05159g, YALI0_E08998g, YALI0_E09515g, YALI0_E12529g, YALI0_E18810g,
YALI0_E20779g, YALI0_E22132g, YALI0_E28006g, YALI0_E33385g, YALI0_E34441g, YALI0_E35200g, YALI0_F01078g, YALI0_F14993g, YALI0_F15411g, YALI0_F16577g, YALI0_F20086g

RNA-seq - wt vs TF mutant (indirect evidence; PMID 28217743). Strain FKP391. Condition: Cells in exponential growth, growing on the complex nitrogen source (peptone + yeast extract). Genes positively regulated (47):
YALI0_A05225g, YALI0_A08195g, YALI0_A08327g, YALI0_A08888g, YALI0_A09196g, YALI0_A09515g, YALI0_A10208g, YALI0_A11627g, YALI0_A11847g, YALI0_A12925g, YALI0_A15169g, YALI0_A15906g, YALI0_A16207g, YALI0_A17963g, YALI0_B01100g, YALI0_B10626g, YALI0_B13046g, YALI0_B20526g, YALI0_C02167g, YALI0_C08228g, YALI0_C09119g, YALI0_C22682g, YALI0_D04576g, YALI0_D10703g, YALI0_D16489g,
YALI0_D18018g, YALI0_D19184g, YALI0_D22550g, YALI0_D24145g, YALI0_D24816g, YALI0_E00616g, YALI0_E01364g, YALI0_E05159g, YALI0_E08998g, YALI0_E15840g, YALI0_E17083g, YALI0_E18007g, YALI0_E18546g, YALI0_E21560g, YALI0_E24255g, YALI0_E30503g, YALI0_F07040g, YALI0_F11209g, YALI0_F13937g, YALI0_F15103g, YALI0_F19646g, YALI0_F24057g
